L-Rha-beta-(1,6)-Glc-beta-(1,6)-Glc-alpha-(1,4)-GlcA-beta-(1,2)-NAc-D-Man-alpha-(1,3)-D-Glc-beta-(1,4)-Nac-Glc-alpha-1-diphosphoundecaprenol (cpd23582) in ModelSEED biochemistry

formula C101H161O44P2, charge -3, mass 2142.0; SMILES C/C=C(/C)CC/C=C(/C)CC/C=C(/C)CC/C=C(/C)CC/C=C(/C)CC/C=C(/C)CC/C=C(/C)CC/C=C(/C)CC/C=C(\C)CC/C=C(\C)CC/C=C(\C)COP(=O)([O-])OP(=O)([O-])O[C@H]1O[C@H](COC(C)=O)[C@@H](O[C@@H]2O[C@H](CO)[C@@H](O)[C@H](O[C@H]3O[C@H](COC(C)=O)[C@@H](O)[C@H](O)[C@@H]3O[C@@H]3O[C@H](C(=O)[O-])[C@@H](O[C@H]4O[C@H](CO[C@@H]5O[C@H](CO[C@@H]6O[C@@H](C)[C@H](O)[C@@H](O)[C@H]6O)[C@@H](O)[C@H](O)[C@H]5O)[C@@H](O)[C@H](O)[C@H]4O)[C@H](O)[C@H]3O)[C@H]2O)[C@H](O)[C@H]1O; InChIKey OTFBINXSWLCQRM-APXDDPKCSA-K

Synonyms: L-Rha-beta-(1,6)-Glc-beta-(1,6)-Glc-alpha-(1,4)-GlcA-beta-(1,2)-6-O-Ac-D-Man-alpha-(1,3)-D-Glc-beta-(1,4)-6-O-ac-Glc-alpha-1-diphosphoundecaprenol; beta-L-Rha-(1->6)-beta-D-Glc-(1->6)-alpha-D-Glc-(1->4)-beta-GlcA-(1->2)-6-O-Ac-alpha-D-Man-(1->3)-beta-D-Glc-(1->4)-6-O-Ac-alpha-D-Glc-PP-Und; beta-L-rhamnosyl-(1,6)-beta-D-glucosyl-(1,6)-alpha-D-glucosyl-(1,2)-beta-D-glucuronate-(1,2)-6-O-acetyl-alpha-D-mannosyl-(1,3)-beta-D-glucosyl-(1,4)-6-O-acetyl-alpha-D-glucosyl-PP-Und; beta-L-rhamnosyl-(1,6)-beta-D-glucosyl-(1,6)-alpha-D-glucosyl-(1,2)-beta-D-glucuronate-(1,2)-6-O-acetyl-alpha-D-mannosyl-(1,3)-beta-D-glucosyl-(1,4)-6-O-acetyl-alpha-D-glucosyl-diphosphoundecaprenol; beta-L-rhamnosyl-(1,6)-beta-D-glucosyl-(1,6)-alpha-D-glucosyl-(1,2)-beta-D-glucuronate-(1,2)-N-acetyl-alpha-D-mannosyl-(1,3)-beta-D-glucosyl-(1,4)-N-acetyl-alpha-D-glucosyl-diphosphoundecaprenol; diacetylated form of acetan monomer

MetaCyc CPD-12788

Formed in:
- Acetyl-CoA + L-Rha-beta-(1,6)-Glc-beta-(1,6)-Glc-alpha-(1,4)-GlcA-beta-(1,2)-NAc-D-Man-alpha-(1,3)-D-Glc-beta-(1,4)-Glc-alpha-1-diphosphoundecaprenol <=> CoA + L-Rha-beta-(1,6)-Glc-beta-(1,6)-Glc-alpha-(1,4)-GlcA-beta-(1,2)-NAc-D-Man-alpha-(1,3)-D-Glc-beta-(1,4)-Nac-Glc-alpha-1-diphosphoundecaprenol (rxn22160)
- H+ [outside] + L-Rha-beta-(1,6)-Glc-beta-(1,6)-Glc-alpha-(1,4)-GlcA-beta-(1,2)-NAc-D-Man-alpha-(1,3)-D-Glc-beta-(1,4)-Nac-Glc-alpha-1-diphosphoundecaprenol [inside] <=> H+ [inside] + L-Rha-beta-(1,6)-Glc-beta-(1,6)-Glc-alpha-(1,4)-GlcA-beta-(1,2)-NAc-D-Man-alpha-(1,3)-D-Glc-beta-(1,4)-Nac-Glc-alpha-1-diphosphoundecaprenol [outside] (rxn59362)
Consumed in:
- L-Rha-beta-(1,6)-Glc-beta-(1,6)-Glc-alpha-(1,4)-GlcA-beta-(1,2)-NAc-D-Man-alpha-(1,3)-D-Glc-beta-(1,4)-Nac-Glc-alpha-1-diphosphoundecaprenol <=> Bactoprenyl diphosphate + Acetan (rxn22162)